rifapentine
Homo sapiens, Comparative Toxicogenomics Database, MeSH C018421

Rifapentine results in decreased activity of protein:
- ABCB11 (PMID 23956101)

Rifapentine results in increased expression of mRNA:
- CYP3A4 (PMID 16837568)

Interactions in context:
- AADAC mRNA affects the reaction [rifapentine results in increased expression of CYP3A4 mRNA] (PMID 21856291)
- AADAC protein results in decreased acetylation of rifapentine (PMID 21856291)
- bis(4-nitrophenyl)phosphate inhibits the reaction [AADAC protein results in decreased acetylation of rifapentine] (PMID 21856291)
- Isoflurophate inhibits the reaction [AADAC protein results in decreased acetylation of rifapentine] (PMID 21856291)
- Phenylmethylsulfonyl Fluoride inhibits the reaction [AADAC protein results in decreased acetylation of rifapentine] (PMID 21856291)
- Physostigmine inhibits the reaction [AADAC protein results in decreased acetylation of rifapentine] (PMID 21856291)
- Sodium Fluoride inhibits the reaction [AADAC protein results in decreased acetylation of rifapentine] (PMID 21856291)
- rifapentine binds to and results in decreased activity of AR protein (PMID 25752796)
- rifapentine binds to and results in decreased activity of ESR2 protein (PMID 25752796)
